MNXR181153: alcohol dehydrogenase [NAD(P)+]

Reaction: NADH (MNXM10) + (S)-(-)-citronellal (MNXM6560) = (1R,2S,4S)-neoisodihydrocarveol (MNXM4904) + NAD(+) (MNXM8)
Not balanced or not checked.
Compounds:
- NADH (MNXM10; chebi:57945), C21H27N7O14P2, charge -2, SMILES NC(=O)C1=CN([C@@H]2O[C@H](COP(=O)([O-])OP(=O)([O-])OC[C@H]3O[C@@H](N4C=NC5=C4N=CN=C5N)[C@H](O)[C@@H]3O)[C@@H](O)[C@H]2O)C=CC1
- (S)-(-)-citronellal (MNXM6560; chebi:368), C10H18O, charge 0, SMILES CC(C)=CCC[C@H](C)CC=O
- (1R,2S,4S)-neoisodihydrocarveol (MNXM4904; chebi:153), C10H18O, charge 0, SMILES C=C(C)[C@H]1CC[C@@H](C)[C@@H](O)C1
- NAD(+) (MNXM8; chebi:57540), C21H26N7O14P2, charge -1, SMILES NC(=O)C1=CC=C[N+]([C@@H]2O[C@H](COP(=O)([O-])OP(=O)([O-])OC[C@H]3O[C@@H](N4C=NC5=C4N=CN=C5N)[C@H](O)[C@@H]3O)[C@@H](O)[C@H]2O)=C1
EC numbers: 1.1.1.71 (alcohol dehydrogenase [NAD(P)(+)])

The same reaction in each source database:
- ModelSEED rxn35817 (alcohol dehydrogenase [NAD(P)+]; ALCOHOL-DEHYDROGENASE-NADP+-RXN.c.metaexp.CPD-10033_CPD-7986_NAD_NADH; alcohol dehydrogenase [NAD(P)]; alcohol:NAD(P)+ oxidoreductase; aldehyde reductase (NADPH/NADH); retinal reductase): NAD + H+ + (1R,2S,4S)- Neoiso-dihydrocarveol = NADH + (S)-(-)-Citronellal
